Pathway: L-isoleucine biosynthesis
Organism: Alkaliphilus metalliredigens (strain QYMF)

Class: Amino-acid biosynthesis

Sub-pathway: L-isoleucine from 2-oxobutanoate
Step 2 of 4: Ketol-acid reductoisomerase (NADP(+)), gene ilvC (Amet_3402), UniProt A6TTL2, EC 1.1.1.86
  (2R)-2,3-dihydroxy-3-methylbutanoate + NADP(+) = (2S)-2-acetolactate + NADPH + H(+) [RHEA:22068]
  (2R,3R)-2,3-dihydroxy-3-methylpentanoate + NADP(+) = (S)-2-ethyl-2-hydroxy-3-oxobutanoate + NADPH + H(+) [RHEA:13493]
  Cofactors: Mg(2+)
  Function: Involved in the biosynthesis of branched-chain amino acids (BCAA). Catalyzes an alkyl-migration followed by a ketol-acid reduction of (S)-2-acetolactate (S2AL) to yield (R)-2,3-dihydroxy-isovalerate. In the isomerase reaction, S2AL is rearranged via a Mg-dependent methyl migration to produce 3-hydroxy-3-methyl-2-ketobutyrate (HMKB). In the reductase reaction, this 2-ketoacid undergoes a metal-dependent reduction by NADPH to yield (R)-2,3-dihydroxy-isovalerate.
  Evidence for the pathway: by sequence model
